Relations of Homo sapiens ATP5MF in Comparative Toxicogenomics Database, through Pathway Commons
This database curates links between chemicals and genes. Its gene-to-gene pairs are inferred by rule, often only because both genes are linked to the same chemical, so the cited papers may not show a direct effect.

ATP5MF has its expression controlled by INS [PMID 28628672]; PON1 [PMID 21673326].
ATP5MF is affected by 17beta-estradiol [PMID 23019147]; 3-isobutyl-1-methyl-7H-xanthine [PMID 28628672]; 4,4'-sulfonyldiphenol [PMID 28628672]; Delta(9)-tetrahydrocannabinol [PMID 18454173]; Vanadium [PMID 19000753]; aristolochic acid A [PMID 33212167]; atrazine [PMID 22378314]; bisphenol A [PMID 29275510, 30903817, 31601247, 37567409]; bisphenol F [PMID 28628672]; caffeine [PMID 11793227]; chloropicrin [PMID 26352163]; cobalt dichloride [PMID 19376846]; copper(II) sulfate [PMID 19549813]; cyclosporin A [PMID 20106945, 25562108]; dexamethasone [PMID 28628672]; diethylstilbestrol [PMID 36621641]; dimethyl sulfoxide [PMID 24834073]; diuron [PMID 35967413]; doxorubicin [PMID 29803840]; fulvestrant [PMID 31601247]; glycidyl methacrylate [PMID 36641056]; indometacin [PMID 28628672]; isotretinoin [PMID 20436886]; ivermectin [PMID 32959892]; lipopolysaccharide [PMID 31059760].
ATP5MF is affected by methyl methanesulfonate [PMID 23649840]; niclosamide [PMID 22576131]; paracetamol [PMID 11793227, 31059760, 33387578]; sodium arsenite [PMID 28595984, 29361514, 34032870]; thapsigargin [PMID 22378314]; thioacetamide [PMID 11793227, 34492290]; tunicamycin [PMID 22378314]; urethane [PMID 28818685]; valproic acid [PMID 29154799, 29501571].